Causal activity model. Organism: Danio rerio.

1. activity of pgk1 [PMID 32338604]
   is causally upstream of or within neuroblast differentiation [PMID 32338604]
2. activity of pgk1 [PMID 32338604]
   is causally upstream of or within otic vesicle development [PMID 32338604]
3. activity of pgk1 [PMID 32338604]
   is causally upstream of or within cranial ganglion development [PMID 32338604]
4. activity of pgk1 [PMID 32338604]
   is causally upstream of or within inner ear receptor cell development [PMID 32338604]
Other statements:
- cranial ganglion development
- inner ear receptor cell development
- molecular_function
- pgk1

Gene products: pgk1

Model: otic vesicle development enabled by pgk1 (D. rerio)